iAF692: Arginine and Proline Metabolism
Organism: Methanosarcina barkeri str. Fusaro
8 reactions and 8 genes.

- Agmatine + H2O => Putrescine + Urea in the cytosol. Agmatinase (EC 3.5.3.11), encoded by Mbar_A0694. Rhea 13929, 13931; KEGG R01157; MetaNetX MNXR95554.
- L-Arginine + H2O <=> L-Citrulline + Ammonium in the cytosol. Arginine deiminase (EC 3.5.3.6), encoded by Mbar_A1693. Rhea 19597, 19598; KEGG R00552; MetaNetX MNXR95941.
- Carbamoyl phosphate + Ornithine <=> L-Citrulline + H+ + Phosphate in the cytosol. Ornithine carbamoyltransferase (EC 2.1.3.3), encoded by Mbar_A3512. Rhea 19514, 19516; KEGG R01398; MetaNetX MNXR102137.
- L-Arginine + ATP + TRNA(Arg) => AMP + L-Arginyl-tRNA(Arg) + Diphosphate in the cytosol. Arginyl-tRNA synthetase (EC 6.1.1.19), encoded by Mbar_A1008. KEGG R03646; MetaNetX MNXR95950.
- Ornithine => Ammonium + L-Proline in the cytosol. Ornithine cyclodeaminase (EC 4.3.1.12), encoded by Mbar_A3192. Rhea 24370, 24368; KEGG R00671; MetaNetX MNXR102218.
- ATP + L-Proline + TRNA(Pro) => AMP + Diphosphate + L-Prolyl-tRNA(Pro) in the cytosol. Prolyl-tRNA synthetase (EC 6.1.1.15), encoded by Mbar_A0179. KEGG R03661; MetaNetX MNXR103208.
- H+ + Ornithine => CO2 + Putrescine in the cytosol. Ornithine Decarboxylase (EC 4.1.1.17), encoded by Mbar_A2177. Rhea 22964, 22967; KEGG R00670; MetaNetX MNXR102209.
- 1-Pyrroline-5-carboxylate + 2 H+ + NADH => NAD+ + L-Proline in the cytosol. Pyrroline-5-carboxylate reductase(nadh) (EC 1.5.1.2, 1.5.99.8), encoded by Mbar_A0480. Rhea 14106, 14105; KEGG R01248; MetaNetX MNXR102303.

Genes: Mbar_A0694, Mbar_A1693, Mbar_A1008, Mbar_A3512, Mbar_A3192, Mbar_A2177, Mbar_A0179, Mbar_A0480